# dipeptidase E
EC 3.4.13.21
Class: Hydrolases > Acting on peptide bonds (peptidases) > Dipeptidases
Also called: aspartyl dipeptidase; peptidase E; PepE gene product (Salmonella typhimurium)

Reaction:
  Dipeptidase E catalyses the hydrolysis of dipeptides Asp!Xaa. It does not act on peptides with N-terminal Glu, Asn or Gln, nor does it cleave isoaspartyl peptides

Comment:
  A free carboxy group is not absolutely required in the substrate since Asp-Phe-NH2 and Asp-Phe-OMe are hydrolysed somewhat more slowly than dipeptides with free C-termini. No peptide larger than a C-blocked dipeptide is known to be a substrate. Asp-NH-Np is hydrolysed and is a convenient substrate for routine assay. The enzyme is most active near pH 7.0, and is not inhibited by di-isopropylfluorophosphate or phenylmethanesulfonyl fluoride. Belongs in peptidase family S51.

Orthologs:
  dipeptidase E (pepE, K05995): E. coli pepE

History:
  EC 3.4.13.21 created 2001

References:
  Hakansson K et al. The structure of aspartyl dipeptidase reveals a unique fold with a Ser-His-Glu catalytic triad. Proc Natl Acad Sci U S A 97:14097-102 (2000) PMID:11106384
  Lassy RA and Miller CG. Peptidase E, a peptidase specific for N-terminal aspartic dipeptides, is a serine hydrolase. J Bacteriol 182:2536-43 (2000) PMID:10762256
